Rnf2 (ring finger protein 2)
Rattus norvegicus, UbiBrowser, known E3 ligase substrates

E3 family: RING

Substrates (1):
- H2ac18 (H2A clustered histone 18): PMID 22199232
